GSY1 (SGD:S000001911)
Organism: Saccharomyces cerevisiae S288C
Type: Gene Ontology causal activity model

Annotated activities:
- GSY1 has alpha-1,4-glucan glucosyltransferase (UDP-glucose donor) activity [PMID 2123485]
- GSY1 acts in glycogen biosynthetic process [PMID 1908457]
Other statements:
- GSY1 (located in cytoplasm) [PMID 14562095]
- GSY1 (located in mitochondrion) [PMID 14576278]